Relations of Homo sapiens LINC01381 in Comparative Toxicogenomics Database, through Pathway Commons

LINC01381 is affected by leflunomide [PMID 28988120].